superpathway of fermentation (Chlamydomonas reinhardtii)

Organisms with evidence: Chlamydomonas reinhardtii
Source: PlantCyc 17.0

Reaction steps:
[pyruvate fermentation to ethanol I]
1. coenzyme A + pyruvate <=> acetyl-CoA + formate (EC 2.3.1.54; PYRUVFORMLY-RXN)
   enzyme: pyruvate formate-lyase [Chlamydomonas reinhardtii], encoded by Cre01.g044800; located in chloroplast, mitochondrion; evidence: PMID 17932292, 16452484. Note: Pyruvate-formate lyase; may contain organelle targeting peptide; corresponds to GI:585666 (a C-terminal fragment), induced under phosphate deprivation; also known as formate acetyltransferase ProMEX peptides
2. acetyl-CoA + NADH + H+ <=> acetaldehyde + coenzyme A + NAD+ (EC 1.2.1.10; ACETALD-DEHYDROG-RXN)
   enzyme: acetaldehyde dehydrogenase [Chlamydomonas reinhardtii], encoded by ADH1 (Cre20.g758200.t1.1); located in chloroplast; evidence: PMID 17932292, 14756315. Note: ADH1 encodes a dual function alcohol dehydrogenase / acetaldehyde dehydrogenase. It appears to be active under anoxic conditions and participates in two different anaerobic ethanol production pathways in Chlamydomonas.
3. acetaldehyde + NADH + H+ <=> ethanol + NAD+ (EC 1.1.1.1; ALCOHOL-DEHYDROG-RXN)
   enzyme: alcohol dehydrogenase [Arabidopsis thaliana], encoded by ADH (AT1G77120); evidence: PMID 2277648
   enzyme: alcohol dehydrogenase [Pisum sativum], encoded by adh; evidence: PMID 3309331. Note: A cDNA clone was isolated from anaerobically treated pisum sativum cv greenfest cells. The cDNA encoded a gene that was homologous with maize adh1 and adh2. A fusion product of a short stretch of the promoter with a reporter gene was introduced by electroporation into nicotiana plumbaginifolia. Incubation of the transfected protoplasts under anaerobic conditions resulted in increase of transient expression of the gene.
   enzyme: alcohol dehydrogenase [Zea mays], encoded by ADH1; evidence: PMID 16593188, 6328449. Note: A cDNA clone was isolated from anaerobically treated roots of maize seedlings. The cDNA encoded one of two alcohol dehydrogenase (ADH1) from the maize genome sequence. Maize ADH1 amino acid sequence is 50% homologous to that of horse liver ADH but is only 20% homologous to yeast ADH.
   enzyme: alcohol dehydrogenase [Nicotiana tabacum], encoded by ADH2; evidence: PMID 15821883. Note: The Nicotiana tabacum ADH2 gene encodes a protein with dual activities: an UDP-glucose dehydrogenase and an alcohol dehydrogenase activity. The enzyme was both purified from 3 day-old xylogenic cultured tobacco cells and as a recombinant protein expressed in E.coli. The enzyme was shown to require NAD+ both in the presence of UDP-glucose and ethanol. The enzyme has a pI of 6.2.
   enzyme: alcohol dehydrogenase [Solanum tuberosum], encoded by ADH1; evidence: PMID 2102855. Note: A cDNA clone was isolated from solanum tuber tissues that were treated with stress such as arachidonic acid or anaerobiosis. The cDNA encoded a sequence which shared identity with alcohol dehydrogenase and the gene was named ADH1. When recombinantly expressed in E.coli and functionally characterized, its actvity as an adh was confirmed. The transcripts accumulated in stressed tissues like the stem and leaves.
   enzyme: alcohol dehydrogenase [Chlamydomonas reinhardtii], encoded by ADH1 (Cre20.g758200.t1.1); located in chloroplast; evidence: PMID 17932292, 14756315. Note: ADH1 encodes a dual function alcohol dehydrogenase / acetaldehyde dehydrogenase. It appears to be active under anoxic conditions and participates in two different anaerobic ethanol production pathways in Chlamydomonas.
   enzyme: alcohol dehydrogenase [Glycine max], gene not recorded; inhibited by pyrazole. Note: The dimeric alcohol dehydrogenase (ADH) is involved in the conversion of aldehyde to ethanol. It is involved in the second step on conversion of pyruvate to ethanol, a conversion that provides NAD+ to maintain glycolysis under anaerobic conditions. In plants such as maize, tomato and barley, ADH synthesis is induced by anoxia during flooding. Soybean ADH was purified to homogeneity from soya embryos. A variety of substrates were tested: both n- and iso- C2 to C8 aliphatic alcohols were viable substrates (although the enzyme activity diminished with increased chain length after C5), small unsaturated alcohols such as allyl alcohol were also good substrates. The enzyme was not active with aromatic alcohols and methanol. The 2D gel analysis showed that the homogenous preparation of the enzyme in fact contained four isoforms of the 37kDa ADH monomers with distinct isoelectric points. This result corroborates the observed unusual biphasic kinetics of the ADH preparation for NAD+ (Kms of 9 and 71 μM).
[pyruvate fermentation to acetate VII]
4. pyruvate + coenzyme A + 2 oxidized ferredoxin [iron-sulfur] cluster <=> acetyl-CoA + CO2 + 2 reduced ferredoxin [iron-sulfur] cluster + H+ (EC 1.2.7.1; PYRUFLAVREDUCT-RXN)
   enzyme: pyruvate:ferredoxin oxidoreductase [Chlamydomonas reinhardtii], encoded by PFR1 (Cre11.g473950.t1.1). Note: Pyruvate:ferredoxin oxidoreductase (PFR / PFO) activity is typically associated with bacteria, however, sequence similarity analysis as well as a number of studies that focus on changes in transcript and metabolite levels suggest that the photosynthetic eukaryotic alga Chlamydomonas reinhardtii has a functional PFR [PMID 18245276, 22353371]. Nevertheless, no enzymatic activity has been experimentally demonstrated for the protein sequence associated with this record to date.
[acetate and ATP formation from acetyl-CoA I]
5. phosphate + acetyl-CoA <=> acetyl phosphate + coenzyme A (EC 2.3.1.8; PHOSACETYLTRANS-RXN)
   enzyme: phosphate acetyltransferase [Chlamydomonas reinhardtii], encoded by PAT2 (Cre09.g396650.t1.1); located in chloroplast. Note: Although phosphate acetyltransferase (PAT) activity is typically associated with bacteria, there is definite evidence for phosphate acetyltransferase activity in Chlamydomonas reinhardtii. In addition, sequence similarity analysis as well as a number of studies that focus on changes in transcript and metabolite levels suggest that PAT2 is a chloroplast-localized phosphate acetlytransferase in the eukaryotic alga Chlamydomonas reinhardtii [PMID 16452484, 22353371, 20190198]. Nevertheless, no enzymatic activity has been experimentally demonstrated for the protein sequence associated with this record to date.
6. ADP + acetyl phosphate <=> ATP + acetate (EC 2.7.2.15, 2.7.2.1; ACETATEKIN-RXN)
   enzyme: acetate kinase [Chlamydomonas reinhardtii], encoded by ACK1 (Cre09.g396700.t1.1); located in chloroplast; evidence: PMID 16452484, 17932292, 20190198. Note: ACK1 is assumed to act as an acetate kinase [PMID 16452484, 22353371]. There is definite evidence for acetate kinase activity in Chlamydomonas reinhardtii, but, to date, no explicit evidence links this protein sequence to the experimentally observed activity. ACK1 has a potential N-terminalal organelle targeting sequence which would be consistent with its observed chloroplast localization.
7. H2 + 2 oxidized ferredoxin [iron-sulfur] cluster <=> 2 reduced ferredoxin [iron-sulfur] cluster + 2 H+ (EC 1.12.7.2; HYDROG-RXN)
   enzyme: hydrogenase [Chlamydomonas reinhardtii], encoded by Cre09.g396600; evidence: PMID 12823545, 20726841, 16513746. Note: HYDA2 is an [FeFe] hydrogenase. In Chamydomonas, HYDA1 appears to be the dominant hydrogenase, but, mutant analyses reveal that HYDA2 contributes about 25% of the hydrogenase activity.
   enzyme: ferredoxin hydrogenase [Chlamydomonas reinhardtii], encoded by HYDA1; located in plastid stroma; evidence: PMID 16513746, 21900241, 20463892, 11096090, 17885762, 16660871, 12823545, 19846550. Note: Background Hydrogenases catalyze the reversible reduction of protons to molecular hydrogen. Physiological studies have shown that hydrogen evolution in green algae is coupled to the light reaction of photosynthesis but is inhibited under aerobic conditions. Most hydrogenases are metalloenzymes that contain iron-sulfur clusters. They have been subdivided into two main classes based on the composition of two metal atoms at their active center: [NiFe] hydrogenases and [FeFe] hydrogenases. The [FeFe] hydrogenases have high catalytic activity, but are sensitive to irreversible inactivation by oxygen. They possess only [FeS] clusters and a cofactor with six iron atoms. Unlike [NiFe] hydrogenases, [FeFe] hydrogenases are limited to certain bacteria and a few unicellular eukaryotes [PMID 20463892, 21606330, 20696493]. About This Enzyme The unicellular green algae Chlamydomonas reinhardtii possess a FeFe hydrogenase which is coupled to the photosynthetic electron transport chain. This Fe-hydrogenase located in the chloroplast, is extremely oxygen sensitive, and both enzyme activity and transcription are inhibited by molecular oxygen. Therefore, very little H2 is evolved in Chlamydomonas reinhardtii under normal growth conditions. Its expression is induced in the dark under anaerobic conditions and reduced ferredoxin serves as the electron donor for H2 evolution. It was recently found that Chlamydomonas reinhardtii express a second [FeFe] hydrogenase gene Cre09.g396600. HydA2 is also expressed under anaerobic conditions. The physiological relevance of this second hydrogenase in Chlamydomonas reinhardtii is not yet known. The ferredoxin PETF appears to be required for efficient electron transfer between photosystem I and HydA1.
   enzyme: hydrogenase [Chlamydomonas reinhardtii], encoded by HYDA1; activated by Fe-hydrogenase assembly protein; located in plastid stroma; evidence: PMID 16513746, 21900241, 20463892, 11096090, 17885762, 16660871, 12823545, 19846550. Note: Background Hydrogenases catalyze the reversible reduction of protons to molecular hydrogen. Physiological studies have shown that hydrogen evolution in green algae is coupled to the light reaction of photosynthesis but is inhibited under aerobic conditions. Most hydrogenases are metalloenzymes that contain iron-sulfur clusters. They have been subdivided into two main classes based on the composition of two metal atoms at their active center: [NiFe] hydrogenases and [FeFe] hydrogenases. The [FeFe] hydrogenases have high catalytic activity, but are sensitive to irreversible inactivation by oxygen. They possess only [FeS] clusters and a cofactor with six iron atoms. Unlike [NiFe] hydrogenases, [FeFe] hydrogenases are limited to certain bacteria and a few unicellular eukaryotes [PMID 20463892, 21606330, 20696493]. About This Enzyme The unicellular green algae Chlamydomonas reinhardtii possess a FeFe hydrogenase which is coupled to the photosynthetic electron transport chain. This Fe-hydrogenase located in the chloroplast, is extremely oxygen sensitive, and both enzyme activity and transcription are inhibited by molecular oxygen. Therefore, very little H2 is evolved in Chlamydomonas reinhardtii under normal growth conditions. Its expression is induced in the dark under anaerobic conditions and reduced ferredoxin serves as the electron donor for H2 evolution. It was recently found that Chlamydomonas reinhardtii express a second [FeFe] hydrogenase gene Cre09.g396600. HydA2 is also expressed under anaerobic conditions. The physiological relevance of this second hydrogenase in Chlamydomonas reinhardtii is not yet known. The ferredoxin PETF appears to be required for efficient electron transfer between photosystem I and HydA1.
   follows step 4
8. pyruvate + NADH + H+ <=> (R)-lactate + NAD+ (EC 1.1.1.28; DLACTDEHYDROGNAD-RXN)
   no enzyme is linked to this step in the database
   follows step 1, 4
[pyruvate fermentation to ethanol II]
9. H+ + pyruvate => acetaldehyde + CO2 (EC 4.1.1.1; RXN-6161)
   enzyme: pyruvate decarboxylase [Zea mays], gene not recorded. Note: A pyruvate decarboxylase (PDC), catalyzing the decarboxylation of pyruvate to acetaldehyde, was isolated from roots of anaerobically treated maize seedlings. Under anaerobic conditions, the activity of this enzyme is greatly enhanced. The cytoplasmic pH is thought to regulate PDC activity: under aerobically metabolizing tissue the cytoplasmic pH renders PDC inactive; the pH of anaerobically metabolizing tissues is significantly lower and allows PDC function. Moreover, root PDC is cooperative with respect to pyruvate at physiological (anaerobic) cytoplasmic pH of 6.6, with a Hill coefficient increasing with decreasing pyruvate concentrations. This cooperative binding decreases as pH decreases rendering the enzyme less dependent upon pyruvate for activation. Potassium was shown to act as competitive inhibitor of root PDC but not phosphate.
   enzyme: pyruvate decarboxylase [Pisum sativum], encoded by PDC1; evidence: PMID 8647075. Note: A cDNA clone was isolated from anaerobically treated roots of Pisum sativum. The enzymes were also purified from one day old imbibed seeds. The cDNA was cloned in E.coli and functionally characterized.
   enzyme: pyruvate decarboxylase [Populus trichocarpa], gene not recorded; evidence: PMID 16665586. Note: ** Please note that this enzyme was characterized from Populus deltoides. An enzyme with pyruvate decarboxylase (PDC) actvity was purified from leaf veins of Populus deltoides. The enzyme was purified by ammonium sulfate precipitation and phenyl sepharose chromatography. The activity of PDC was highly localized to the viens, followed by the petioles. The PDC has a high affinity for pyruvate and rapidly decarboxylates it to acetaldehyde and CO2. The purified PDC also decarboxylates 2-ketobutyric acid.

Genes (11): Cre01.g044800, ADH1, ADH, adh, ADH2, PFR1, PAT2, ACK1, Cre09.g396600, HYDA1, PDC1

Identifier: PWY4LZ-257
Pathway class: Fermentation of Pyruvate
Sub-pathways: pyruvate fermentation to ethanol II; pyruvate fermentation to ethanol I; pyruvate fermentation to acetate VII
Linked pathways: an oxidized ferredoxin [iron-sulfur] cluster -> an apo-[FeFe] hydrogenase subunit => an active [FeFe] hydrogenase subunit
Expected taxonomic range: Viridiplantae
References: PMID 19409111, 16452484, 22353371, 21219510, 15082711, 20190198

Summary:
Chlamydomonas reinhardtii uses several fermentative pathways, some common to plants and some common to soil microbes, to metabolize pyruvate. The transcript levels, protein levels, and/or activities of many of the enzymes in the pathway, including the Fe hydrogenase, HYDA1, are induced in response to anerobic or other special conditions [PMID 17291820, 16452484, 22353371, 21219510]. Pyruvate can be metabolized to acetyl-CoA via pyruvate ferredoxin oxidoreductase (PFR1), producing acetyl-CoA, reduced ferredoxin and CO2. The reduced PFR1 can then be used by the Fe-hydrogenases HYDA1 and HYDA2 to produce hydrogen. However, the hydrogenases must first be properly assembled and activated by the HYDEF and HYDG proteins [PMID 15082711]. Alternatively, pyruvate can be the substrate of an enzyme that is common to bacteria but rare to eukaryotes, pyruvate formate lyase (PFL1) that produces acetyl-CoA and formate. A PFL- activating enzyme, PFL-AE has also been discovered in the Chlamydomonas genome and its expression has been confirmed at the transcript level [PMID 16452484]. Pyruvate may also be decarboxylated by the pyruvate decarboxylase (PDC3) resulting in the production of acetaldehyde and CO2. Under hypoxic conditions, NADH is reoxidized by ADH1, a bifunctional enzyme that has both alcohol and aldehyde dehydrogenase activity. Oxidation of NADH may also be catalyzed by a putative D-lactate dehydrogenase (LDH1). The conversion of acetyl-CoA to acetate and CoA via sequential action of acetate kinase (ACK1,ACK2) and phosphotransactylase (PAT1,PAT2) results in the production of ATP. ACK1/PAT2 are believed to act in the chloroplast while ACK2/PAT2 are believed to act in the mitochondria [PMID 20190198]. This series of reactions demonstrates another branch of the pathway that is more typically associated with prokaryotic than with eukaryotic species [PMID 16452484].
